Hspa4 (MGI:MGI:1342292)
GO-CAM causal activity model. Organism: Mus musculus.

Annotated activities:
- Hspa4 has protein binding; input Rabl2; occurs in testis [PMID 23055941]